monoethylglycinexylidide
Rattus norvegicus, Comparative Toxicogenomics Database, MeSH C001173

Interactions in context:
- CES1D protein results in increased hydrolysis of monoethylglycinexylidide (PMID 12019189)
